Candidate Homo sapiens genes, from OCR of the figure and alias matching: GSK3B, CTNNB1, JAK1, JAK2, IRF1, APC, B2M, HLA-A, HLA-C, HLA-B, NLRC5, SMAD4, LAG3

Caption: Overview of tumor intrinsic factors related to immune evasion and ICI resistance. (A) WNT/β-catenin signaling pathway: the loss of the adenomatous polyposis coli (APC) gene leads to increased β-catenin levels and activation of the WNT signaling pathway, which subsequently results in altered T-cell responses, a significant decrease in tumor-infiltrating lymphocytes, and tumor proliferation; (B) Interferon-γ (IFN-γ) signaling: IFN-γ facilitates tumor cell apoptosis and enhances the expression of the major histocompatibility complex class I (MHC-I) and programmed cell death ligand 1 (PD-L1) through the action of Janus Kinases (JAKs). The latter is essential for IFN-γ signaling, and mutations in JAK can lead to reduced tumor cell apoptosis in response to IFN-γ, the diminished expression of MHC-I, and T-cell exhaustion due to PD-L1 overexpression; (C) Antigen-presenting machinery (APM): (1) intra-tumor mechanisms such as mutations, loss of heterozygosis (LOS), or deletions in the β2M gene, as well as in the HLA-A, -B, and -C genes, trigger the loss of MHC-I. (2) Likewise, the improper assembling of β2M and alpha chains inside the endoplasmic reticulum lead to the unsuccessful expression of MHC-I. (3) In those situations, MHC-I-deficient tumor cells are not recognized by CD8+ T cells. (4) This results in an escape from immunological recognition. (5) This opens the way for proliferation and migration to different tissues; (D) Transforming growth factor beta (TGF-β): Mutations in either the TGF-β receptor or its downstream target, SMAD4, can result in a surge of TGF-β levels. Elevated levels of TGF-β could lead to the exhaustion of T cells and induce resistance to ICI treatment (created with BioRender.com).
Paper: Unraveling Resistance to Immunotherapy in MSI-High Colorectal Cancer. Ronald Heregger, et al. Cancers (Basel). 2023 Oct;15(20). PMC10605634, F1
Pathway figure: Tumor intrinsic factors related to immune evasion and ICI resistance
